MNXR100813: Imidazoleglycerol-phosphate dehydratase

Reaction: D-erythro-1-(imidazol-4-yl)glycerol 3-phosphate = 3-(imidazol-4-yl)-2-oxopropyl phosphate + H2O
Mass and charge balanced.
Compounds:
- D-erythro-1-(imidazol-4-yl)glycerol 3-phosphate (MNXM1422; chebi:58278), C6H9N2O6P, charge -2, SMILES O=P([O-])([O-])OC[C@@H](O)[C@@H](O)C1=CNC=N1
- 3-(imidazol-4-yl)-2-oxopropyl phosphate (MNXM1456; chebi:57766), C6H7N2O5P, charge -2, SMILES O=C(COP(=O)([O-])[O-])CC1=CNC=N1
- H2O (WATER; mnx:WATER), H2O, charge 0, SMILES [H]O[H]
EC numbers: 4.2.1.19 (imidazoleglycerol-phosphate dehydratase)

The same reaction in each source database:
- BiGG IGPDH (Imidazoleglycerol-phosphate dehydratase): H2O H2O + 3-(Imidazol-4-yl)-2-oxopropyl phosphate = D-erythro-1-(Imidazol-4-yl)glycerol 3-phosphate
- BiGG IGPDH_1 (Imidazoleglycerol phosphate dehydratase): H2O H2O + 3-(Imidazol-4-yl)-2-oxopropyl phosphate = D-erythro-1-(Imidazol-4-yl)glycerol 3-phosphate + H+
- BiGG IGPDh (Imidazoleglycerol-phosphate dehydratase, chloroplast): H2O H2O + 3-(Imidazol-4-yl)-2-oxopropyl phosphate = D-erythro-1-(Imidazol-4-yl)glycerol 3-phosphate
- KEGG R03457 (D-erythro-1-(imidazol-4-yl)glycerol 3-phosphate hydro-lyase): D-erythro-1-(Imidazol-4-yl)glycerol 3-phosphate <=> 3-(Imidazol-4-yl)-2-oxopropyl phosphate + H2O
- MetaCyc IMIDPHOSDEHYD-RXN: D-erythro-1-(imidazol-4-yl)-glycerol 3-phosphate => 3-(imidazol-4-yl)-2-oxopropyl phosphate + H2O
- Rhea 11040: D-erythro-1-(imidazol-4-yl)glycerol 3-phosphate = 3-(imidazol-4-yl)-2-oxopropyl phosphate + H2O
- ModelSEED rxn02473 (D-erythro-1-(Imidazol-4-yl)glycerol 3-phosphate hydro-lyase; D-erythro-1-(imidazol-4-yl)glycerol 3-phosphate hydro-lyase; D-erythro-1-(imidazol-4-yl)glycerol-3-phosphate hydro-lyase [3-(imidazol-4-yl)-2-oxopropyl-phosphate-forming]; IGP dehydratase; R03457; imidazoleglycerol-phosphate dehydratase): D-erythro-imidazol-glycerol-phosphate = H2O + imidazole acetol-phosphate
- ModelSEED rxn19924 (D-erythro-1-(imidazol-4-yl)glycerol 3-phosphate hydro-lyase; D-erythro-1-(Imidazol-4-yl)glycerol 3-phosphate hydro-lyase; D-erythro-1-(imidazol-4-yl)glycerol-3-phosphate hydro-lyase [3-(imidazol-4-yl)-2-oxopropyl-phosphate-forming]; IGP dehydratase; IMIDPHOSDEHYD-RXN.d; imidazoleglycerol-phosphate dehydratase): D-erythro-imidazol-glycerol-phosphate = H2O + imidazole acetol-phosphate
- ModelSEED rxn30708 (IMIDPHOSDEHYD-RXN; D-erythro-1-(Imidazol-4-yl)glycerol 3-phosphate hydro-lyase; D-erythro-1-(imidazol-4-yl)glycerol 3-phosphate hydro-lyase; D-erythro-1-(imidazol-4-yl)glycerol-3-phosphate hydro-lyase [3-(imidazol-4-yl)-2-oxopropyl-phosphate-forming]; IGP dehydratase; imidazoleglycerol-phosphate dehydratase; reac_441): D-erythro-imidazol-glycerol-phosphate = H2O + imidazole acetol-phosphate
- VMH IGPDH: D-erythro-1-(Imidazol-4-yl)glycerol 3-phosphate => Water + 3-(Imidazol-4-yl)-2-oxopropyl phosphate
